Cofactor and Prosthetic Group Biosynthesis in Escherichia coli SMS-3-5 (part 2 of 2)
Subsystem of iEcSMS35_1347, a genome-scale metabolic model of Escherichia coli SMS-3-5. It holds 228 reactions and 180 genes.

111. Protoporphyrinogen oxidase (anaerobic) (PPPGO3), EC 1.3.3.4
   3 Fumarate + Protoporphyrinogen IX → Protoporphyrin + 3 Succinate  (cytosol)
   Genes: hemG

112. Oxygen Independent coproporphyrinogen-III oxidase (CPPPGO2), EC 1.3.98.3, 1.3.99.22
   2 S-Adenosyl-L-methionine + Coproporphyrinogen III → 2 CO2 + 2 5'-Deoxyadenosine + 2 L-Methionine + Protoporphyrinogen IX  (cytosol)
   Genes: hemN

113. O-Phospho-4-hydroxy-L-threonine:2-oxoglutarate aminotransferase (OHPBAT), EC 2.6.1.52
   L-Glutamate + 2-Oxo-3-hydroxy-4-phosphobutanoate ⇌ 2-Oxoglutarate + O-Phospho-4-hydroxy-L-threonine  (cytosol)
   Genes: serC

114. 2-succinyl-5-enolpyruvyl-6-hydroxy-3-cyclohexene-1-carboxylate synthase (SEPHCHCS), EC 2.2.1.9
   2-Oxoglutarate + H+ + Isochorismate → 2-succinyl-5-enolpyruvyl-6-hydroxy-3-cyclohexene-1-carboxylate + CO2  (cytosol)
   Genes: menD

115. 2-succinyl-6-hydroxy-2,4-cyclohexadiene 1-carboxylate synthase (SHCHCS3), EC 4.2.99.20
   2-succinyl-5-enolpyruvyl-6-hydroxy-3-cyclohexene-1-carboxylate → 2-Succinyl-6-hydroxy-2,4-cyclohexadiene-1-carboxylate + Pyruvate  (cytosol)
   Genes: EcSMS35_2418

116. O-succinylbenzoate-CoA synthase (SUCBZS), EC 4.2.1.113
   2-Succinyl-6-hydroxy-2,4-cyclohexadiene-1-carboxylate → H2O + O-Succinylbenzoate  (cytosol)
   Genes: menC

117. O-succinylbenzoate-CoA ligase (SUCBZL), EC 6.2.1.26
   ATP + Coenzyme A + O-Succinylbenzoate → AMP + Diphosphate + O-Succinylbenzoyl-CoA  (cytosol)
   Genes: menE

118. 1,4-dihydroxy-2-napthoyl-CoA synthase (DHNCOAS)
   H+ + O-Succinylbenzoyl-CoA → 1,4-dihydroxy-2-napthoyl-CoA + H2O  (cytosol)
   Genes: menB

119. 1,4-dihydroxy-2-napthoyl-CoA thioesterase (DHNCOAT)
   1,4-dihydroxy-2-napthoyl-CoA + H2O → Coenzyme A + 1,4-Dihydroxy-2-naphthoate + H+  (cytosol)
   Genes: ybgC

120. Naphthoate synthase (NPHS), EC 4.1.3.36
   O-Succinylbenzoyl-CoA → Coenzyme A + 1,4-Dihydroxy-2-naphthoate  (cytosol)
   Genes: menB

121. 4-Hydroxy-L-threonine synthase (4HTHRS), EC 4.2.3.1
   H2O + O-Phospho-4-hydroxy-L-threonine → 4-Hydroxy-L-threonine + Phosphate  (cytosol)
   Genes: thrC

122. 4-Hydroxy-L-threonine kinase (4HTHRK), EC 2.7.1
   4-Hydroxy-L-threonine + ATP → ADP + H+ + O-Phospho-4-hydroxy-L-threonine  (cytosol)
   Genes: thrB

123. 4-amino-2-methyl-5-phosphomethylpyrimidine synthetase (AMPMS2)
   5-amino-1-(5-phospho-D-ribosyl)imidazole + H2O + Nicotinamide adenine dinucleotide → 4-Amino-2-methyl-5-phosphomethylpyrimidine + 2 Formate + 3 H+ + Nicotinamide adenine dinucleotide - reduced  (cytosol)
   Genes: thiC

124. Phosphomethylpyrimidine kinase (PMPK), EC 2.7.4.7
   4-Amino-2-methyl-5-phosphomethylpyrimidine + ATP → 2-Methyl-4-amino-5-hydroxymethylpyrimidine diphosphate + ADP  (cytosol)
   Genes: thiD

125. 2-Methyl-4-amino-5-hydroxymethylpyrimidine diphosphatase (2MAHMP)
   2-Methyl-4-amino-5-hydroxymethylpyrimidine diphosphate + H2O → 4-Amino-2-methyl-5-phosphomethylpyrimidine + H+ + Phosphate  (cytosol)
   Genes: cof or EcSMS35_1991

126. Chorismate pyruvate lyase (CHRPL), EC 4.1.3.40
   Chorismate → 4-Hydroxybenzoate + Pyruvate  (cytosol)
   Genes: ubiC

127. Cobinamide adenyltransferase (CBIAT), EC 2.5.1.17
   ATP + Cobinamide + H+ ⇌ Adenosyl cobinamide + Inorganic triphosphate  (cytosol)
   Genes: btuR

128. Adenosyl cobinamide kinase (ADOCBIK), EC 2.7.1.156
   Adenosyl cobinamide + ATP → Adenosyl cobinamide phosphate + ADP + H+  (cytosol)
   Genes: cobU

129. Adenosyl cobinamide phosphate guanyltransferase (ACBIPGT), EC 2.7.7.62
   Adenosyl cobinamide phosphate + GTP + H+ → Adenosine-GDP-cobinamide + Diphosphate  (cytosol)
   Genes: cobU

130. Adenosylcobalamin 5'-phosphate synthase (ADOCBLS), EC 2.7.8.26
   Adenosine-GDP-cobinamide + N1-(alpha-D-ribosyl)-5,6-dimethylbenzimidazole → Adenosylcobalamin + GMP + H+  (cytosol)
   Genes: cobS

131. Cob(I)alamin adenosyltransferase (CBLAT), EC 2.5.1.17
   ATP + Cob(I)alamin + H+ ⇌ Adenosylcobalamin + Inorganic triphosphate  (cytosol)
   Genes: btuR

132. Adenosylcobalamin phosphate synthase (ADOCBLPS)
   N1-(5-Phospho-alpha-D-ribosyl)-5,6-dimethylbenzimidazole + Adenosine-GDP-cobinamide → Adenosylcobalamin-phosphate + GMP + H+  (cytosol)
   Genes: cobS

133. Adenosylcobalamin phosphate phosphatase (ADOCBLPP)
   Adenosylcobalamin-phosphate [cytosol] + H2O [periplasm] → Adenosylcobalamin [cytosol] + Phosphate [periplasm]
   Genes: cobC

134. Cyclic pyranopterin monophosphate synthase (CPMPS), EC 4.1.99.18
   GTP + H2O → Cyclic pyranopterin monophosphate + Diphosphate  (cytosol)
   Genes: moaA and moaC

135. 3,4-Dihydroxy-2-butanone-4-phosphate synthase (DB4PS), EC 4.1.99.12
   D-Ribulose 5-phosphate → 3,4-dihydroxy-2-butanone 4-phosphate + Formate + H+  (cytosol)
   Genes: ribB

136. Riboflavin synthase (RBFSa), EC 2.5.1.9, 2.5.1.78
   4-(1-D-Ribitylamino)-5-aminouracil + 3,4-dihydroxy-2-butanone 4-phosphate → 6,7-Dimethyl-8-(1-D-ribityl)lumazine + 2 H2O + Phosphate  (cytosol)
   Genes: ribE

137. Riboflavin synthase (RBFSb), EC 2.5.1.9
   2 6,7-Dimethyl-8-(1-D-ribityl)lumazine → 4-(1-D-Ribitylamino)-5-aminouracil + Riboflavin  (cytosol)
   Genes: ribH

138. Flavin reductase (FLVR), EC 1.5.1.41, 1.5.1.30
   H+ + Nicotinamide adenine dinucleotide phosphate - reduced + Riboflavin → Nicotinamide adenine dinucleotide phosphate + Reduced riboflavin  (cytosol)
   Genes: fre or (cysI and cysJ)

139. Flavin reductase (NAD) (FLVRx), EC 1.5.1.41, 1.5.1.36
   H+ + Nicotinamide adenine dinucleotide - reduced + Riboflavin → Nicotinamide adenine dinucleotide + Reduced riboflavin  (cytosol)
   Genes: fre

140. Riboflavin kinase (RBFK), EC 2.7.1.26
   ATP + Riboflavin → ADP + FMN + H+  (cytosol)
   Genes: ribF

141. FMN adenylyltransferase (FMNAT), EC 2.7.7.2
   ATP + FMN + H+ → Flavin adenine dinucleotide oxidized + Diphosphate  (cytosol)
   Genes: ribF

142. FMN reductase (FMNRx), EC 1.5.1.41, 1.5.1.42, 1.5.1.36, 1.5.1.39, 1.5.1.-
   FMN + H+ + Nicotinamide adenine dinucleotide - reduced → Reduced FMN + Nicotinamide adenine dinucleotide  (cytosol)
   Genes: EcSMS35_2182 or fre

143. FMN reductase (FMNRx2), EC 1.5.1.38, 1.5.1.39, 1.5.1.-
   FMN + H+ + Nicotinamide adenine dinucleotide phosphate - reduced → Reduced FMN + Nicotinamide adenine dinucleotide phosphate  (cytosol)
   Genes: fre or EcSMS35_2182 or (cysI and cysJ)

144. 2,3-dihydroxybenzoylserine hydrolase (DHBSH)
   2,3-dihydroxybenzoylserine + H2O → 2,3-Dihydroxybenzoate + L-Serine  (cytosol)

145. 2,3-dihydro-2,3-dihydroxybenzoate dehydrogenase (DHBD), EC 1.3.1.28
   2,3-Dihydro-2,3-dihydroxybenzoate + Nicotinamide adenine dinucleotide ⇌ 2,3-Dihydroxybenzoate + H+ + Nicotinamide adenine dinucleotide - reduced  (cytosol)
   Genes: entA

146. 2,3-dihydroxybenzoate adenylate synthase (DHBS), EC 2.7.7.58
   2,3-Dihydroxybenzoate + ATP + H+ → (2,3-Dihydroxybenzoyl)adenylate + Diphosphate  (cytosol)
   Genes: entE

147. Enterochelin synthase (ENTCS)
   3 (2,3-Dihydroxybenzoyl)adenylate + 3 L-seryl-AMP → 6 AMP + Enterochelin + 9 H+  (cytosol)
   Genes: entD

148. (L-seryl)adenylate synthase (SERASr)
   ATP + H+ + L-Serine ⇌ Diphosphate + L-seryl-AMP  (cytosol)
   Genes: entF

149. Aspartate 1-decarboxylase (ASP1DC), EC 4.1.1.15, 4.1.1.11
   L-Aspartate + H+ → Beta-Alanine + CO2  (cytosol)
   Genes: panD

150. Pantothenate synthase (PANTS), EC 6.3.2.1
   Beta-Alanine + ATP + (R)-Pantoate → AMP + H+ + (R)-Pantothenate + Diphosphate  (cytosol)
   Genes: panC

151. Pantothenate kinase (PNTK), EC 2.7.1.33
   ATP + (R)-Pantothenate → D-4'-Phosphopantothenate + ADP + H+  (cytosol)
   Genes: coaA

152. Phosphopantothenate-cysteine ligase (PPNCL2), EC 6.3.2.5
   D-4'-Phosphopantothenate + CTP + L-Cysteine → N-((R)-4-Phosphopantothenoyl)-L-cysteine + CMP + H+ + Diphosphate  (cytosol)
   Genes: coaBC

153. Phosphopantothenoylcysteine decarboxylase (PPCDC), EC 4.1.1.36
   N-((R)-4-Phosphopantothenoyl)-L-cysteine + H+ → CO2 + Pantetheine 4'-phosphate  (cytosol)
   Genes: coaBC

154. Pantetheine-phosphate adenylyltransferase (PTPATi), EC 2.7.7.3
   ATP + H+ + Pantetheine 4'-phosphate → Dephospho-CoA + Diphosphate  (cytosol)
   Genes: coaD

155. Dephospho-CoA kinase (DPCOAK), EC 2.7.1.24
   ATP + Dephospho-CoA → ADP + Coenzyme A + H+  (cytosol)
   Genes: coaE

156. Triphosphoribosyl-dephospho-CoA synthase (TPRDCOAS), EC 2.4.2.52
   ATP + Dephospho-CoA → 2'-(5''-triphosphoribosyl)-3'-dephospho-CoA + Adenine  (cytosol)
   Genes: citG

157. 1-Deoxy-D-xylulose kinase (DXYLK), EC 2.7.1
   ATP + 1-deoxy-D-xylulose → ADP + 1-deoxy-D-xylulose 5-phosphate + H+  (cytosol)
   Genes: xylB

158. Erythrose 4-phosphate dehydrogenase (E4PD), EC 1.2.1.72
   D-Erythrose 4-phosphate + H2O + Nicotinamide adenine dinucleotide ⇌ 4-Phospho-D-erythronate + 2 H+ + Nicotinamide adenine dinucleotide - reduced  (cytosol)
   Genes: epd or gapA

159. Erythronate 4-phosphate (4per) dehydrogenase (PERD), EC 1.1.1.290
   4-Phospho-D-erythronate + Nicotinamide adenine dinucleotide ⇌ H+ + Nicotinamide adenine dinucleotide - reduced + 2-Oxo-3-hydroxy-4-phosphobutanoate  (cytosol)
   Genes: pdxB

160. L-aspartate oxidase (ASPO3)
   L-Aspartate + Ubiquinone-8 → H+ + Iminoaspartate + Ubiquinol-8  (cytosol)
   Genes: nadB

161. Quinolinate synthase (QULNS), EC 2.5.1.72
   Dihydroxyacetone phosphate + Iminoaspartate → 2 H2O + Phosphate + Quinolinate  (cytosol)
   Genes: nadA

162. Nicotinate-nucleotide diphosphorylase (carboxylating) (NNDPR), EC 2.4.2.19
   2 H+ + 5-Phospho-alpha-D-ribose 1-diphosphate + Quinolinate → CO2 + Nicotinate D-ribonucleotide + Diphosphate  (cytosol)
   Genes: nadC

163. Nicotinate-nucleotide dimethylbenzimidazole phosphoribosyltransferase (NNDMBRT), EC 2.4.2.21
   5,6-Dimethylbenzimidazole + Nicotinate D-ribonucleotide → N1-(5-Phospho-alpha-D-ribosyl)-5,6-dimethylbenzimidazole + H+ + Nicotinate  (cytosol)
   Genes: cobT

164. Alpha-ribazole 5-phosphate phosphatase (RZ5PP), EC 3.1.3.73
   N1-(5-Phospho-alpha-D-ribosyl)-5,6-dimethylbenzimidazole + H2O → Phosphate + N1-(alpha-D-ribosyl)-5,6-dimethylbenzimidazole  (cytosol)
   Genes: cobC

165. Nicotinic acid mononucleotide pyrophosphorylase (NAMNPP), EC 6.3.4.21
   ATP + H2O + Nicotinate + 5-Phospho-alpha-D-ribose 1-diphosphate → ADP + Nicotinate D-ribonucleotide + Phosphate + Diphosphate  (cytosol)
   Genes: pncB

166. L-aspartate oxidase (ASPO4)
   L-Aspartate + Menaquinone 8 → H+ + Iminoaspartate + Menaquinol 8  (cytosol)
   Genes: nadB

167. L-aspartate oxidase (ASPO5), EC 1.5.99
   L-Aspartate + Fumarate → H+ + Iminoaspartate + Succinate  (cytosol)
   Genes: nadB

168. L-aspartate oxidase (ASPO6), EC 1.4.3.16
   L-Aspartate + O2 → Hydrogen peroxide + H+ + Iminoaspartate  (cytosol)
   Genes: nadB

169. FAD reductase (FADRx), EC 1.5.1.37, 1.5.1.36, 1.5.1.45
   Flavin adenine dinucleotide oxidized + H+ + Nicotinamide adenine dinucleotide - reduced → Flavin adenine dinucleotide reduced + Nicotinamide adenine dinucleotide  (cytosol)
   Genes: fre

170. FAD reductase (FADRx2), EC 1.5.1.45, 1.5.1.30
   Flavin adenine dinucleotide oxidized + H+ + Nicotinamide adenine dinucleotide phosphate - reduced → Flavin adenine dinucleotide reduced + Nicotinamide adenine dinucleotide phosphate  (cytosol)
   Genes: cysI and cysJ

171. GDP diphosphokinase (GDPDPK), EC 2.7.6.5
   ATP + GDP → AMP + H+ + Guanosine 3',5'-bis(diphosphate)  (cytosol)
   Genes: relA or spoT

172. Guanosine-3',5'-bis(diphosphate) 3'-diphosphatase (PPGPPDP), EC 3.1.7.2
   H2O + Guanosine 3',5'-bis(diphosphate) → GDP + Diphosphate  (cytosol)
   Genes: spoT

173. Glutathione hydralase (periplasmic) (GTHRDHpp), EC 3.4.19.13
   Reduced glutathione + H2O → Cys Gly + L-Glutamate  (periplasm)
   Genes: ggt

174. GTP cyclohydrolase I (GTPCI), EC 3.5.4.16
   GTP + H2O → 2-Amino-4-hydroxy-6-(erythro-1,2,3-trihydroxypropyl)dihydropteridine triphosphate + Formate + H+  (cytosol)
   Genes: folE

175. 6-carboxy-5,6,7,8-tetrahydropterin synthase (CPH4S), EC 4.1.2.50
   2-Amino-4-hydroxy-6-(erythro-1,2,3-trihydroxypropyl)dihydropteridine triphosphate + H2O → Acetaldehyde + 6-carboxy-5,6,7,8-tetrahydropterin + H+ + Inorganic triphosphate  (cytosol)
   Genes: queD

176. 7-deaza-7-carboxyguanine synthase (CDGS), EC 4.3.99.3
   6-carboxy-5,6,7,8-tetrahydropterin + H+ → 7-deaza-7-carboxyguanine + Ammonium  (cytosol)

177. 7-cyano-7-carbaguanine synthase (CCGS), EC 6.3.4.20
   ATP + 7-deaza-7-carboxyguanine + Ammonium → ADP + H2O + H+ + Phosphate + 7-cyano-7-carbaguanine  (cytosol)
   Genes: queC

178. 7-cyano-7-deazaguanine reductase (CDGR), EC 1.7.1.13
   3 H+ + 2 Nicotinamide adenine dinucleotide phosphate - reduced + 7-cyano-7-carbaguanine → 2 Nicotinamide adenine dinucleotide phosphate + 7-aminomethyl-7-deazaguanine  (cytosol)
   Genes: queF

179. Dihydroneopterin triphosphate pyrophosphatase (DNTPPA), EC 3.6.1.67
   2-Amino-4-hydroxy-6-(erythro-1,2,3-trihydroxypropyl)dihydropteridine triphosphate + H2O → Dihydroneopterin monophosphate + H+ + Diphosphate  (cytosol)
   Genes: mutT or nudB

180. Dihydroneopterin monophosphate dephosphorylase (DNMPPA), EC 3.6.1.-
   Dihydroneopterin monophosphate + H2O → Dihydroneopterin + Phosphate  (cytosol)

181. Dihydroneopterin aldolase reversible (DHNPA2r), EC 4.1.2.25
   Dihydroneopterin ⇌ 6-hydroxymethyl dihydropterin + Glycolaldehyde  (cytosol)
   Genes: folB

182. 6-hydroxymethyl-dihydropterin pyrophosphokinase (HPPK2), EC 2.7.6.3
   6-hydroxymethyl dihydropterin + ATP → 6-hydroxymethyl-dihydropterin pyrophosphate + AMP + H+  (cytosol)
   Genes: folK

183. Dihydroneopterin epimerase (DHNPTE)
   Dihydroneopterin ⇌ Dihydromonapterin  (cytosol)
   Genes: folB

184. Dihydromonapterin reductase (DHMPTR)
   Dihydromonapterin + H+ + Nicotinamide adenine dinucleotide phosphate - reduced → Nicotinamide adenine dinucleotide phosphate + Tetrahydromonapterin  (cytosol)
   Genes: EcSMS35_1592

185. Dihydroneopterin triphosphate 2'-epimerase (DHPTPE), EC 5.1.99.
   2-Amino-4-hydroxy-6-(erythro-1,2,3-trihydroxypropyl)dihydropteridine triphosphate ⇌ Dihydromonapterin-triphosphate  (cytosol)
   Genes: folX

186. GTP cyclohydrolase II (25drapp) (GTPCII2), EC 3.5.4.25
   GTP + 3 H2O → 2,5-Diamino-6-(ribosylamino)-4-(3H)-pyrimidinone 5'-phosphate + Formate + 2 H+ + Diphosphate  (cytosol)
   Genes: ribA

187. Diaminohydroxyphosphoribosylaminopryrimidine deaminase (25drapp) (DHPPDA2), EC 3.5.4.26
   2,5-Diamino-6-(ribosylamino)-4-(3H)-pyrimidinone 5'-phosphate + H2O + H+ → 5-Amino-6-(5'-phosphoribosylamino)uracil + Ammonium  (cytosol)
   Genes: ribD

188. 5-amino-6-(5-phosphoribosylamino)uracil reductase (APRAUR), EC 1.1.1.193
   5-Amino-6-(5'-phosphoribosylamino)uracil + H+ + Nicotinamide adenine dinucleotide phosphate - reduced → 5-Amino-6-(5'-phosphoribitylamino)uracil + Nicotinamide adenine dinucleotide phosphate  (cytosol)
   Genes: ribD

189. Pyrimidine phosphatase (PMDPHT), EC 3.1.3.104, 3.1.3.-
   5-Amino-6-(5'-phosphoribitylamino)uracil + H2O → 4-(1-D-Ribitylamino)-5-aminouracil + Phosphate  (cytosol)

190. GTP diphosphokinase (GTPDPK), EC 2.7.6.5
   ATP + GTP → AMP + Guanosine 3'-diphosphate 5'-triphosphate + H+  (cytosol)
   Genes: relA

191. Guanosine 3'-diphosphate 5'-triphosphate 3'-diphosphatase (GDPTPDP), EC 3.1.7.2
   Guanosine 3'-diphosphate 5'-triphosphate + H2O → GTP + Diphosphate  (cytosol)
   Genes: spoT

192. Guanosine-5'-triphosphate,3'-diphosphate diphosphatase (GTPDPDP), EC 3.6.1.40, 3.6.1.11
   Guanosine 3'-diphosphate 5'-triphosphate + H2O → H+ + Phosphate + Guanosine 3',5'-bis(diphosphate)  (cytosol)
   Genes: gppA

193. Hydroxyethylthiazole kinase (HETZK), EC 2.7.1.50
   4-Methyl-5-(2-hydroxyethyl)-thiazole + ATP → 4-Methyl-5-(2-phosphoethyl)-thiazole + ADP + H+  (cytosol)
   Genes: thiM

194. Hydroxymethylpyrimidine kinase (ATP) (HMPK1), EC 2.7.1.49
   4-Amino-5-hydroxymethyl-2-methylpyrimidine + ATP → 4-Amino-2-methyl-5-phosphomethylpyrimidine + ADP + H+  (cytosol)
   Genes: thiD or pdxK

195. Isochorismate synthase (ICHORS_copy1), EC 5.4.4.2
   Chorismate ⇌ Isochorismate  (cytosol)
   Genes: menF

196. Isochorismatase (ICHORT), EC 3.3.2.1
   H2O + Isochorismate → 2,3-Dihydro-2,3-dihydroxybenzoate + Pyruvate  (cytosol)
   Genes: entB

197. Isochorismate synthase (ICHORS_copy2), EC 5.4.4.2
   Chorismate → Isochorismate  (cytosol)
   Genes: entC

198. Lipoate-ATP adenylate transferase (LIPATPT), EC 6.3.1.20, 2.7.7.63
   ATP + Lipoate → Lipoyl-AMP + Diphosphate  (cytosol)
   Genes: lplA

199. Lipoyl-adenylate protein ligase (LIPAMPL)
   Lipoyl-AMP → AMP + Lipoate (protein bound)  (cytosol)
   Genes: lplA

200. Lipoyl(octanoyl) transferase (LIPOCT)
   H+ + Octanoyl-ACP (n-C8:0ACP) → Acyl carrier protein + Octanoate (protein bound)  (cytosol)
   Genes: lipB

201. Malonyl-CoA methyltransferase (MALCOAMT)
   S-Adenosyl-L-methionine + Malonyl CoA → S-Adenosyl-L-homocysteine + Malonyl-CoA methyl ester  (cytosol)
   Genes: bioC

202. 3-Oxo-glutaryl-[ACP] methyl ester synthase (OGMEACPS)
   H+ + Malonyl-[acyl-carrier protein] + Malonyl-CoA methyl ester → CO2 + Coenzyme A + 3-Oxo-glutaryl-[acyl-carrier protein] methyl ester  (cytosol)
   Genes: fabH

203. 3-Oxo-glutaryl-[ACP] methyl ester reductase (OGMEACPR)
   H+ + Nicotinamide adenine dinucleotide phosphate - reduced + 3-Oxo-glutaryl-[acyl-carrier protein] methyl ester → 3-Hydroxyglutaryl-[acyl-carrier protein] methyl ester + Nicotinamide adenine dinucleotide phosphate  (cytosol)
   Genes: fabG

204. 3-Oxo-glutaryl-[ACP] methyl ester dehydratase (OGMEACPD), EC 4.2.1.59
   3-Hydroxyglutaryl-[acyl-carrier protein] methyl ester → Enoylglutaryl-[acyl-carrier protein] methyl ester + H2O  (cytosol)
   Genes: fabZ

205. Enoylglutaryl-[ACP] methyl ester reductase (EGMEACPR), EC 1.3.1.10
   Enoylglutaryl-[acyl-carrier protein] methyl ester + H+ + Nicotinamide adenine dinucleotide phosphate - reduced → Glutaryl-[acyl-carrier protein] methyl ester + Nicotinamide adenine dinucleotide phosphate  (cytosol)
   Genes: fabI

206. 3-Oxo-pimeloyl-[ACP] methyl ester synthase (OPMEACPS)
   Glutaryl-[acyl-carrier protein] methyl ester + H+ + Malonyl-[acyl-carrier protein] → Acyl carrier protein + CO2 + 3-Oxo-pimeloyl-[acyl-carrier protein] methyl ester  (cytosol)
   Genes: fabB

207. 3-Oxo-pimeloyl-[ACP] methyl ester reductase (OPMEACPR)
   H+ + Nicotinamide adenine dinucleotide phosphate - reduced + 3-Oxo-pimeloyl-[acyl-carrier protein] methyl ester → 3-Hydroxypimeloyl-[acyl-carrier protein] methyl ester + Nicotinamide adenine dinucleotide phosphate  (cytosol)
   Genes: fabG

208. 3-Oxo-pimeloyl-[ACP] methyl ester dehydratase (OPMEACPD), EC 4.2.1.59
   3-Hydroxypimeloyl-[acyl-carrier protein] methyl ester → Enoylpimeloyl-[acyl-carrier protein] methyl ester + H2O  (cytosol)
   Genes: fabZ

209. Enoylpimeloyl-[ACP] methyl ester reductase (EPMEACPR), EC 1.3.1.10
   Enoylpimeloyl-[acyl-carrier protein] methyl ester + H+ + Nicotinamide adenine dinucleotide phosphate - reduced → Nicotinamide adenine dinucleotide phosphate + Pimeloyl-[acyl-carrier protein] methyl ester  (cytosol)
   Genes: fabI

210. Pimeloyl-[ACP] methyl ester esterase (PMEACPE), EC 3.1.1.85
   H2O + Pimeloyl-[acyl-carrier protein] methyl ester → Methanol + Pimeloyl-[acyl-carrier protein]  (cytosol)
   Genes: EcSMS35_3693

211. 3-methyl-2-oxobutanoate hydroxymethyltransferase (MOHMT), EC 2.1.2.11
   3-Methyl-2-oxobutanoate + H2O + 5,10-Methylenetetrahydrofolate → 2-Dehydropantoate + 5,6,7,8-Tetrahydrofolate  (cytosol)
   Genes: panB

212. 2-dehydropantoate 2-reductase (DPR), EC 1.1.1.169
   2-Dehydropantoate + H+ + Nicotinamide adenine dinucleotide phosphate - reduced → Nicotinamide adenine dinucleotide phosphate + (R)-Pantoate  (cytosol)
   Genes: panE or ilvC

213. NAD diphosphatase (NADDP), EC 3.6.1.22, 3.6.1.9
   H2O + Nicotinamide adenine dinucleotide → AMP + 2 H+ + NMN  (cytosol)
   Genes: nudC or ligA

214. Nicotinamide-nucleotide adenylyltransferase (NMNAT), EC 2.7.7.18, 2.7.7.1
   ATP + H+ + NMN → Nicotinamide adenine dinucleotide + Diphosphate  (cytosol)
   Genes: nadR or nadD

215. Nicotinamide-nucleotide amidase (NMNDA), EC 3.5.1.42
   H2O + NMN → Ammonium + Nicotinate D-ribonucleotide  (cytosol)

216. NMN nucleosidase (NMNN), EC 3.2.2.14
   H2O + NMN → H+ + Nicotinamide + Alpha-D-Ribose 5-phosphate  (cytosol)

217. Nicotinamidase (NNAM), EC 3.5.1.19
   H2O + Nicotinamide → Nicotinate + Ammonium  (cytosol)
   Genes: pncA

218. NAD kinase (NADK), EC 2.7.1.23
   ATP + Nicotinamide adenine dinucleotide → ADP + H+ + Nicotinamide adenine dinucleotide phosphate  (cytosol)
   Genes: ppnK

219. NAD nucleosidase (NADN), EC 3.5.1.-, 3.2.2.5, 3.2.2.6
   H2O + Nicotinamide adenine dinucleotide → ADPribose + H+ + Nicotinamide  (cytosol)

220. NADP phosphatase (NADPPPS), EC 3.1.3.2, 3.1.3.-, 3.1.3.1
   H2O + Nicotinamide adenine dinucleotide phosphate → Nicotinamide adenine dinucleotide + Phosphate  (cytosol)

221. NAD synthase (nh3) (NADS1), EC 6.3.5.1, 6.3.1.5
   ATP + Deamino-NAD+ + Ammonium → AMP + H+ + Nicotinamide adenine dinucleotide + Diphosphate  (cytosol)
   Genes: nadE

222. Octanoate non-lipoylated apo domain ligase (OCTNLL)
   ATP + H+ + Octanoate (n-C8:0) → AMP + Octanoate (protein bound) + Diphosphate  (cytosol)
   Genes: lplA

223. Thiamine kinase (TMK), EC 2.7.1.89
   ATP + Thiamin → ADP + H+ + Thiamin monophosphate  (cytosol)
   Genes: thiK

224. Tyrosine lyase (TYRL), EC 4.1.99.19
   S-Adenosyl-L-methionine + Nicotinamide adenine dinucleotide phosphate - reduced + L-Tyrosine → P-Cresol + 5'-Deoxyadenosine + Dehydroglycine + H+ + L-Methionine + Nicotinamide adenine dinucleotide phosphate  (cytosol)
   Genes: thiG

225. Biotin sulfoxide reductase (BSORx)
   D-biotin d-sulfoxide + H+ + Nicotinamide adenine dinucleotide - reduced → Biotin + H2O + Nicotinamide adenine dinucleotide  (cytosol)
   Genes: bisC

226. Nmn hydrolysis (NMNR), EC 3.1.3.5, 3.1.3.-
   H2O + NMN → Phosphate + N Ribosylnicotinamide  (extracellular space)
   Genes: queD

227. Ribosylnicotinamide kinase (RNMK), EC 2.7.1.22
   ATP + N Ribosylnicotinamide → ADP + H+ + NMN  (cytosol)
   Genes: nadR

228. Biotin sulfoxide reductase (BSORy), EC 1.-.-.-
   D-biotin d-sulfoxide + H+ + Nicotinamide adenine dinucleotide phosphate - reduced → Biotin + H2O + Nicotinamide adenine dinucleotide phosphate  (cytosol)
   Genes: bisC